Diltiazem
Periplaneta americana, Comparative Toxicogenomics Database, MeSH D004110

Effects on cell and tissue processes:
- Diltiazem results in decreased regulation of calcium ion transmembrane transport via high voltage-gated calcium channel, in Neurons, Cells, Cultured (PMID 27263806)
